mitochondrial inner membrane protease subunit 1
KEGG ortholog K09647
Symbol: IMP1
EC: 3.4.21.-

[Pathways]
Protein export (map03060)

[Functional classification]
KEGG Orthology (KO) > Brite Hierarchies > Protein families: metabolism > Peptidases and inhibitors
KEGG Orthology (KO) > Brite Hierarchies > Protein families: genetic information processing > Mitochondrial biogenesis
Peptidases and inhibitors > Serine peptidases > Family S26: signal peptidase I family
Mitochondrial biogenesis > Mitochondrial protein import machinery > Inner mambrane > Other inner membrane factors

[Genes in model organisms]
Homo sapiens (human): IMMP1L
Mus musculus (house mouse): Immp1l
Drosophila melanogaster (fruit fly): CG9240
Caenorhabditis elegans (nematode): immp-1
Saccharomyces cerevisiae (budding yeast): IMP1
Arabidopsis thaliana (thale cress): AT1G23465, AT1G29960, AT1G53530
Rattus norvegicus (rat): Immp1l
Danio rerio (zebrafish): immp1l
Schizosaccharomyces pombe (fission yeast): mmp1
Oryza sativa japonica (Japanese rice): 4350939

[References]
Esser K et al. The mitochondrial IMP peptidase of yeast: functional analysis of domains and identification of Gut2 as a new natural substrate. Mol Genet Genomics 271:616-26 (2004) doi:10.1007/s00438-004-1011-y
Burri L et al. Mature DIABLO/Smac is produced by the IMP protease complex on the mitochondrial inner membrane. Mol Biol Cell 16:2926-33 (2005) doi:10.1091/mbc.e04-12-1086
